Compound: N-(p-Nitrobenzyl)phthalimide
KEGG compound C14265
Also called: 2-(4-Nitrobenzyl)isoindole-1,3-dione

[Properties]
- Formula: C15H10N2O4
- Exact mass: 282.0641
- Mol weight: 282.25

[Cross-references]
- CAS: 62133-07-7
- PubChem: 17395265
- ChEBI: 34864
- J-GLOBAL: J609.286A
